MNXR112693: reaction in the MetaNetX namespace

Reaction: 8 malonyl-CoA + Acyl-carrier protein = 8 CO2 + 3,5,7,9,11,13,15-Heptaoxo-hexadecanoyl-[acp] + 8 CoA
Not balanced or not checked.
Compounds:
- malonyl-CoA (MNXM1106093; chebi:57384), C24H33N7O19P3S, charge -5, SMILES CC(C)(COP(=O)([O-])OP(=O)([O-])OC[C@H]1O[C@@H](N2C=NC3=C2N=CN=C3N)[C@H](O)[C@@H]1OP(=O)([O-])[O-])[C@@H](O)C(=O)NCCC(=O)NCCSC(=O)CC(=O)[O-]
- Acyl-carrier protein (MNXM740694; keggC:C00229), H4S*, charge 0, SMILES [H]S[*]([H])([H])[H]
- CO2 (MNXM13; chebi:16526), CO2, charge 0, SMILES O=C=O
- 3,5,7,9,11,13,15-Heptaoxo-hexadecanoyl-[acp] (MNXM26921; chebi:31101), C16H17O8S*, charge 0, SMILES [*]SC(=O)CC(=O)CC(=O)CC(=O)CC(=O)CC(=O)CC(=O)CC(C)=O
- CoA (MNXM727276; chebi:57287), C21H32N7O16P3S, charge -4, SMILES CC(C)(COP(=O)([O-])OP(=O)([O-])OC[C@H]1O[C@@H](N2C=NC3=C2N=CN=C3N)[C@H](O)[C@@H]1OP(=O)([O-])[O-])[C@@H](O)C(=O)NCCC(=O)NCCS
EC numbers: 2.3.1.-

The same reaction in each source database:
- KEGG R09258: 8 Malonyl-CoA + Acyl-carrier protein <=> 3,5,7,9,11,13,15-Heptaoxo-hexadecanoyl-[acp] + 8 CO2 + 8 CoA
